MNXR170756: reaction in the MetaNetX namespace

Reaction: glycine (MNXM29) + 5,10-methylenetetrahydrosulfopterin (MNXM746227) + H2O (WATER) = L-serine (MNXM737787) + tetrahydrosulfopterin (MNXM746226)
Mass and charge balanced.
Compounds:
- glycine (MNXM29; chebi:57305), C2H5NO2, charge 0, SMILES [NH3+]CC(=O)[O-]
- 5,10-methylenetetrahydrosulfopterin (MNXM746227; chebi:140606), C19H26N6O5, charge 0, SMILES NC1=NC2=C(C(=O)N1)N1CN(C3=CC=C(C[C@H](O)[C@H](O)[C@H](O)CO)C=C3)CC1CN2
- H2O (WATER; mnx:WATER), H2O, charge 0, SMILES [H]O[H]
- L-serine (MNXM737787; chebi:33384), C3H7NO3, charge 0, SMILES [NH3+][C@@H](CO)C(=O)[O-]
- tetrahydrosulfopterin (MNXM746226; chebi:140605), C18H26N6O5, charge 0, SMILES NC1=NC2=C(NC(CNC3=CC=C(C[C@H](O)[C@H](O)[C@H](O)CO)C=C3)CN2)C(=O)N1

The same reaction in each source database:
- Rhea 56608: 5,10-methylenetetrahydrosulfopterin + glycine + H2O = tetrahydrosulfopterin + L-serine
